domoic acid biosynthesis

Organisms with evidence: Pseudo-nitzschia multiseries
Source: MetaCyc
The source copy stores no step order; order and directions below are inferred from shared metabolites.

Reactions in order:
1. geranyl diphosphate + L-glutamate => N-geranyl-L-glutamate + diphosphate (EC 2.5.1.-; RXN-20869)
   enzyme: L-glutamate N-geranyltransferase, gene not recorded (protein L-glutamate prenylase 2); cofactors: Mg2+
   enzyme: L-glutamate N-geranyltransferase [Pseudo-nitzschia multiseries], encoded by DabA
2. N-geranyl-L-glutamate + oxygen + a reduced [NADPH-hemoprotein reductase] => N-(7'-hydroxylgeranyl)-L-glutamate + an oxidized [NADPH-hemoprotein reductase] + H2O (EC 1.14.14.-; RXN-20902)
   enzyme: N-geranyl-L-glutamate oxygenase [Pseudo-nitzschia multiseries], encoded by DabD
3. N-(7'-hydroxylgeranyl)-L-glutamate + oxygen + a reduced [NADPH-hemoprotein reductase] => N-(7'-oxolgeranyl)-L-glutamate + an oxidized [NADPH-hemoprotein reductase] + 2 H2O (EC 1.14.14.-; RXN-20903)
   enzyme: N-geranyl-L-glutamate oxygenase [Pseudo-nitzschia multiseries], encoded by DabD
4. N-(7'-oxolgeranyl)-L-glutamate + oxygen + a reduced [NADPH-hemoprotein reductase] => N-(7'-carboxy-7'-demethylgeranyl)-L-glutamate + an oxidized [NADPH-hemoprotein reductase] + H2O + H+ (EC 1.14.14.-; RXN-20904)
   enzyme: N-geranyl-L-glutamate oxygenase [Pseudo-nitzschia multiseries], encoded by DabD
5. N-(7'-carboxy-7'-demethylgeranyl)-L-glutamate + oxygen + 2-oxoglutarate => isodomoic acid A + succinate + CO2 + H2O (EC 1.14.11.-; RXN-20871)
   enzyme: N-(7'-carboxy-7'-demethylgeranyl)-L-glutamate cyclase, gene not recorded; cofactors: Fe2+, L-ascorbate
   enzyme: N-(7'-carboxy-7'-demethylgeranyl)-L-glutamate cyclase [Pseudo-nitzschia multiseries], encoded by DabC
6. isodomoic acid A => domoic acid (EC 5.3.3.-; RXN-20872)
   enzyme: isodomoic acid A isomerization, gene not recorded

Genes (3): DabA, DabD, DabC

Identifier: PWY-8083
Synonyms: domoate biosynthesis
Pathway class: Toxin Biosynthesis
Expected taxonomic range: Pseudo-nitzschia
